Reactions of a pathway with the enzymes measured for them (part 1 of 2)
1. Diphosphate + N-(5-Phospho-D-ribosyl)anthranilate <-> 5-Phospho-alpha-D-ribose 1-diphosphate + Anthranilate
   anthranilate phosphoribosyltransferase (EC 2.4.2.18): Saccharomyces cerevisiae TRP4 (P07285); Sulfolobus solfataricus
   cofactors: Mg2+
2. NAD+ + L-Homoserine <-> NADH + H+ + L-Aspartate 4-semialdehyde
3. ATP + L-Homoserine <-> ADP + O-Phospho-L-homoserine
   homoserine kinase (EC 2.7.1.39): Arabidopsis thaliana HSK (Q8L7R2); Escherichia coli thrB (P00547); Methanocaldococcus jannaschii thrB (Q58504)
   activators (+): K+; Mg2+
   inhibitors (-): 2-Amino-3-(phosphonoethyl)thiopropionate; 2-Amino-5-phosphonovalerate; L-Cysteine; L-Homoserine; L-Threonine; O-Phospho-L-serine
4. NADP+ + L-Homoserine <-> H+ + NADPH + L-Aspartate 4-semialdehyde
   homoserine dehydrogenase (EC 1.1.1.3): Arabidopsis thaliana AKHSDH2 (O81852), AKHSDH1 (Q9SA18); Escherichia coli thrA (P00561); Saccharomyces cerevisiae
   activators (+): Alanine; Cysteine; Isoleucine; Serine; Valine
   inhibitors (-): Cysteine; L-Lysine; L-Threonine; Leucine; Threonine
5. Succinyl-CoA + L-Homoserine <-> Coenzyme A + O-Succinyl-L-homoserine
   homoserine O-succinyltransferase (EC 2.3.1.46): Acinetobacter baylyi metXS (Q6FEQ3); Escherichia coli metAS (P07623); Haemophilus influenzae metXA (P45131)
   Acyltransferases (EC 2.3.1): Schizosaccharomyces pombe cys2 (Q10341)
6. L-Isoleucine + 2-Oxoglutarate <-> L-Glutamate + 3-Methyl-2-oxopentanoate
   branched-chain-amino-acid transaminase (EC 2.6.1.42): Arabidopsis thaliana BCAT3 (Q9M401); Methanococcus aeolicus ilvE (A6UWA0)
   cofactors: Pyridoxal phosphate
7. L-Isoleucine + 2-Oxoglutarate <-> L-Glutamate + (S)-3-Methyl-2-oxopentanoate
   branched-chain-amino-acid transaminase (EC 2.6.1.42): Bacillus anthracis ilvE1 (Q81JD6); Bacillus cereus ilvE (Q84CY6); Bacillus subtilis ilvE (O31461), ilvK (P39576); Rattus norvegicus Bcat1 (P54690)
   activators (+): 1,4-Dithiothreitol
   cofactors: Pyridoxal phosphate
8. L-Glutamate + N2-Acetyl-L-ornithine <-> L-Ornithine + N-Acetyl-L-glutamate
   glutamate N-acetyltransferase (EC 2.3.1.35): Citrullus lanatus Q3C251; Geobacillus stearothermophilus argJ (Q07908); Methanocaldococcus jannaschii argJ (Q57645); Saccharomyces cerevisiae ARG7 (Q04728); Streptomyces clavuligerus argJ1 (Q9LCS7); Thermotoga neapolitana argJ (Q9Z4S1)
9. Carbamoyl phosphate + N2-Acetyl-L-ornithine <-> Phosphate + N-Acetyl-L-citrulline
10. 2-Oxoglutarate + N2-Acetyl-L-ornithine <-> L-Glutamate + N-Acetyl-L-glutamate 5-semialdehyde
   acetylornithine transaminase (EC 2.6.1.11): Saccharomyces cerevisiae ARG8 (P18544); Salmonella typhimurium argD (P40732)
   cofactors: Pyridoxal phosphate
11. H2O + N2-Acetyl-L-ornithine <-> Acetate + L-Ornithine
   acyl-lysine deacylase (EC 3.5.1.17): Thermus thermophilus lysK (Q8VUS5)
   acetylornithine deacetylase (EC 3.5.1.16): Escherichia coli argE (P23908)
   activators (+): Co2+
   inhibitors (-): Cd2+; F-
   cofactors: Co2+; Zn2+
12. H2O + NADP+ + N6-(L-1,3-Dicarboxypropyl)-L-lysine <-> H+ + L-Glutamate + NADPH + L-2-Aminoadipate 6-semialdehyde
13. NAD+ + H2O + N6-(L-1,3-Dicarboxypropyl)-L-lysine <-> NADH + H+ + L-Lysine + 2-Oxoglutarate
   saccharopine dehydrogenase (NAD+, L-lysine-forming) (EC 1.5.1.7): Saccharomyces cerevisiae LYS1 (P38998)
   inhibitors (-): Glutarate; L-Leucine; N-Oxaloglycine; Oxaloacetate; Pyruvate
14. NADP+ + Shikimate <-> H+ + NADPH + 3-Dehydroshikimate
   shikimate dehydrogenase (EC 1.1.1.25): Arabidopsis thaliana EMB3004 (Q9SQT8); Aspergillus nidulans aromA (P07547); Escherichia coli aroE (P15770); Haemophilus influenzae aroE (P43876)
   quinate/shikimate dehydrogenase (EC 1.1.1.282): Escherichia coli ydiB (P0A6D5)
15. ATP + Shikimate <-> ADP + Shikimate 3-phosphate
   shikimate kinase (EC 2.7.1.71): Aspergillus nidulans aromA (P07547); Erwinia chrysanthemi aroL (P10880); Escherichia coli aroL (P0A6E1); Helicobacter pylori aroK (P56073), Q5GA17; Methanocaldococcus jannaschii; Mycobacterium tuberculosis aroK (P9WPY3)
   inhibitors (-): 2,4,6-Trinitrobenzenesulfonic acid; 3-Methoxy-4-{[2-({2-methoxy-4-[(4-oxo-2-thioxo-1,3-thiazolidin-5-ylidene)methyl]phenoxy}methyl)benzyl]oxy}benzaldehyde; 5-Bromo-2-(5-{[1-(3,4-dichlorophenyl)-3,5-dioxo-4-pyrazolidinylidene]methyl}-2-furyl)benzoic acid; NaCl; Sodium sulfate; Urea
16. Phosphate + NADP+ + L-Glutamate 5-semialdehyde <-> H+ + NADPH + L-Glutamyl 5-phosphate
   glutamate-5-semialdehyde dehydrogenase (EC 1.2.1.41): Pseudomonas aeruginosa
17. L-Glutamate 5-semialdehyde <-> H2O + (S)-1-Pyrroline-5-carboxylate
18. D-erythro-1-(Imidazol-4-yl)glycerol 3-phosphate <-> H2O + 3-(Imidazol-4-yl)-2-oxopropyl phosphate
19. L-Glutamate + 1-(5'-Phosphoribosyl)-5-amino-4-imidazolecarboxamide + D-erythro-1-(Imidazol-4-yl)glycerol 3-phosphate <-> L-Glutamine + N-(5'-Phospho-D-1'-ribulosylformimino)-5-amino-1-(5''-phospho-D-ribosyl)-4-imidazolecarboxamide
   Pentosyltransferases (EC 2.4.2): Saccharomyces cerevisiae HIS7 (P33734)
   Ammonia-lyases (EC 2.4.2 4.3.1): Thermotoga maritima hisF (Q9X0C6), hisH (Q9X0C8)
   inhibitors (-): L-Albizziine; Phosphoarabinitolyl-formimino-AICAR-phosphate; Phosphoribitolyl-formimino-AICAR-phosphate
20. (R)-2,3-Dihydroxy-3-methylbutanoate <-> H2O + alpha-Ketovaline
21. NADP+ + (R)-2,3-Dihydroxy-3-methylbutanoate <-> H+ + NADPH + 3-Hydroxy-3-methyl-2-oxobutanoate
   ketol-acid reductoisomerase (EC 1.1.1.86): Escherichia coli ilvC (P05793)
   cofactors: Mg2+; Mn2+
22. 2-Oxoglutarate + N6-Acetyl-LL-2,6-diaminoheptanedioate <-> L-Glutamate + N-Acetyl-L-2-amino-6-oxopimelate
23. H2O + N6-Acetyl-LL-2,6-diaminoheptanedioate <-> Acetate + LL-2,6-Diaminoheptanedioate
24. 2-Oxoglutarate + N-Succinyl-LL-2,6-diaminoheptanedioate <-> L-Glutamate + N-Succinyl-2-L-amino-6-oxoheptanedioate
25. H2O + N-Succinyl-LL-2,6-diaminoheptanedioate <-> Succinate + LL-2,6-Diaminoheptanedioate
   succinyl-diaminopimelate desuccinylase (EC 3.5.1.18): Escherichia coli dapE (P0AED7); Haemophilus influenzae dapE (P44514); Salmonella typhimurium
   activators (+): Co2+; Zn2+
   inhibitors (-): DD-2,6-Diaminoheptanedioate; meso-2,6-Diaminoheptanedioate
   cofactors: Zn2+
26. CO2 + 2-Acetolactate <-> 2 Pyruvate
   acetolactate synthase (EC 2.2.1.6): Arabidopsis thaliana ALS (P17597); Escherichia coli ilvM (P0ADG1), gcl (P0AEP7), ilvG (P0DP90); Lactococcus lactis subsp. lactis; Nicotiana tabacum ALS SURB (P09114), ALS SURA (P09342)
   inhibitors (-): L-Isoleucine; L-Leucine; L-Valine
   cofactors: FAD; Mg2+; Thiamine diphosphate
27. (R)-2,3-Dihydroxy-3-methylpentanoate <-> H2O + (S)-3-Methyl-2-oxopentanoate
28. NADP+ + (R)-2,3-Dihydroxy-3-methylpentanoate <-> H+ + NADPH + (R)-3-Hydroxy-3-methyl-2-oxopentanoate
29. Hydrogen sulfide + O-Phospho-L-serine <-> Phosphate + L-Cysteine
   cysteine synthase (EC 2.5.1.47): Aeropyrum pernix cysO (Q9YBL2)
30. H2O + O-Phospho-L-serine <-> Phosphate + Serine
   N-acylneuraminate-9-phosphatase (EC 3.1.3.29): Homo sapiens NANP (Q8TBE9)
   acid phosphatase (EC 3.1.3.2): Lupinus luteus
31. 2-Oxoglutarate + O-Phospho-L-serine <-> L-Glutamate + 3-Phosphohydroxypyruvate
   phosphoserine transaminase (EC 2.6.1.52): Arabidopsis thaliana; Entamoeba histolytica; Escherichia coli serC (P23721); Homo sapiens PSAT1 (Q9Y617); Spinacia oleracea
   cofactors: Pyridoxal phosphate
32. H2O + O-Phospho-L-serine <-> Phosphate + L-Serine
   phosphoserine phosphatase (EC 3.1.3.3): Escherichia coli serB (P0AGB0); Rattus norvegicus Psph (Q5M819); Thermus thermophilus TT_C1695 (Q72H00)
   cofactors: Mg2+
33. Hydrogen sulfide + O-Acetyl-L-serine <-> L-Cysteine + Acetate
   cysteine synthase (EC 2.5.1.47): Aeropyrum pernix cysO (Q9YBL2); Arabidopsis thaliana DES1 (F4K5T2); Bacillus subtilis mccA (O05393), cysK (P37887); Caenorhabditis elegans cysl-3 (O01592), cysl-2 (O45679), cysl-1 (Q93244); Escherichia coli cysK (P0ABK5), cysK (P0ABK6), cysM (P16703); Leucaena leucocephala Cy-OAS-TL (W5S3I4); Salmonella typhimurium cysK (P0A1E3), cysM (P29848); Schizosaccharomyces pombe cys11 (O59701); Spinacia oleracea CYSK (P32260), Q00834, CYSC (Q43153); Thermus thermophilus TTHA0347 (Q5SLE6)
   inhibitors (-): Thiocyanate
   cofactors: Pyridoxal phosphate; Pyrodoxal 5'-phosphate
34. 1-(2-Carboxyphenylamino)-1-deoxy-D-ribulose 5-phosphate <-> H2O + CO2 + (3-Indolyl)-glycerol phosphate
   indole-3-glycerol-phosphate synthase (EC 4.1.1.48): Bacillus subtilis trpC (P03964); Escherichia coli trpC (P00909); Mycobacterium tuberculosis trpC (P9WFX7); Pseudomonas aeruginosa trpC (P20577); Pyrococcus furiosus; Saccharomyces cerevisiae TRP2 (P00899), TRP3 (P00937); Sulfolobus solfataricus trpC (Q06121); Thermotoga maritima trpC (Q56319)
   inhibitors (-): 1-[(2-Carboxyphenyl)amino]-1-deoxy-5-O-phosphono-D-ribitol; Phosphate
35. L-Valine + 2-Oxoglutarate <-> L-Glutamate + alpha-Ketovaline
   branched-chain-amino-acid transaminase (EC 2.6.1.42): Arabidopsis thaliana BCAT3 (Q9M401); Bacillus anthracis ilvE1 (Q81JD6); Bacillus cereus ilvE (Q84CY6); Bacillus subtilis ilvE (O31461), ilvK (P39576); Homo sapiens BCAT2 (O15382); Methanococcus aeolicus ilvE (A6UWA0); Rattus norvegicus Bcat2 (O35854), Bcat1 (P54690)
   activators (+): 1,4-Dithiothreitol
   cofactors: Pyridoxal phosphate
36. O-Acetyl-L-serine + Thiosulfate <-> Acetate + S-Sulfo-L-cysteine
   cysteine synthase (EC 2.5.1.47): Aeropyrum pernix; Salmonella typhimurium cysM (P29848)
   cofactors: Pyridoxal phosphate
37. (S)-2-Acetolactate <-> 3-Hydroxy-3-methyl-2-oxobutanoate
38. CO2 + (S)-2-Acetolactate <-> 2 Pyruvate
   acetolactate synthase (EC 2.2.1.6): Escherichia coli ilvM (P0ADG1), ilvG (P0DP90)
   inhibitors (-): 2-Oxobutyrate; Benzaldehyde
39. L-Homocysteine + 5-Methyltetrahydropteroyltri-L-glutamate <-> L-Methionine + Tetrahydropteroyltri-L-glutamate
40. D-Ribulose 5-phosphate + Formaldehyde <-> D-Arabino-6-hexulose 3-phosphate
   3-hexulose-6-phosphate synthase (EC 4.1.2.43): Methylococcus capsulatus MCA3043;MCA3049 (Q602L4)
   cofactors: Mg2+
41. D-Ribulose 5-phosphate + Formaldehyde <-> 3-Oxohexulose 6-phosphate
42. Oxaloacetate + L-Arogenate <-> L-Aspartate + Prephenate
   aspartate transaminase (EC 2.6.1.1): Arabidopsis thaliana PAT (Q9SIE1); Petunia hybrida PPA-AT (E9L7A5)
   cofactors: Pyridoxal phosphate
43. L-Arogenate <-> H2O + L-Phenylalanine + CO2
   arogenate dehydratase (EC 4.2.1.91): Arabidopsis thaliana ADT5 (Q9FNJ8), ADT6 (Q9SGD6), ADT3 (Q9ZUY3); Nicotiana sylvestris; Pantoea agglomerans; Pseudomonas aeruginosa pheC (Q01269); Sorghum bicolor; Spinacia oleracea
   activators (+): L-Tyrosine; Tyrosine
   inhibitors (-): Prephenate
44. NADP+ + L-Arogenate <-> H+ + L-Tyrosine + NADPH + CO2
   arogenate dehydrogenase (NADP+) (EC 1.3.1.78): Arabidopsis thaliana TYRAAT1 (Q944B6), TYRAAT2 (Q9LMR3); Vigna radiata
   inhibitors (-): AMP; Prephenate; cis-Aconitate; p-Hydroxymercuribenzoate
45. NAD+ + L-Arogenate <-> NADH + H+ + L-Tyrosine + CO2
   arogenate dehydrogenase (EC 1.3.1.43): Pseudomonas aeruginosa
46. 2-Oxoglutarate + L-Arogenate <-> L-Glutamate + Prephenate
   aspartate transaminase (EC 2.6.1.1): Arabidopsis thaliana PAT (Q9SIE1); Petunia hybrida PPA-AT (E9L7A5)
   cofactors: Pyridoxal phosphate
47. Homoisocitrate <-> H2O + But-1-ene-1,2,4-tricarboxylate
   homoaconitate hydratase (EC 4.2.1.36): Methanocaldococcus jannaschii hacA (Q58409), hacB (Q58667); Thermus thermophilus hacB (Q9ZND9), hacA (Q9ZNE0)
48. NAD+ + Homoisocitrate <-> NADH + H+ + CO2 + 2-Oxoadipate
   homoisocitrate dehydrogenase (EC 1.1.1.87): Thermus thermophilus
   isocitrate dehydrogenase (NADP+) (EC 1.1.1.42): Thermus thermophilus
49. Coenzyme A + Citrate <-> H2O + Acetyl-CoA + Oxaloacetate
   homocitrate synthase (EC 2.3.3.14): Azotobacter vinelandii nifV (P05342); Saccharomyces cerevisiae LYS20 (P48570), LYS21 (Q12122)
   citrate (Si)-synthase (EC 2.3.3.1): Bos taurus CS (Q29RK1); Escherichia coli gltA (P0ABH7); Gallus gallus CS (P23007); Rattus norvegicus Cs (Q8VHF5); Saccharomyces cerevisiae CIT1 (P00890), CIT3 (P43635); Sus scrofa CS (P00889); Talaromyces trachyspermus; Teladorsagia circumcincta; Thermus thermophilus lys20 (O87198)
   citrate synthase (unknown stereospecificity) (EC 2.3.3.16): Acinetobacter calcoaceticus (subsp. anitratus) gltA (P20902); Arthrobacter sp. gltA (O34002); Azotobacter vinelandii; Bacillus subtilis citZ (P39120); Escherichia coli gltA (P0ABH7); Halobacterium volcanii citZ (D4GS06); Helicobacter pylori; Mycobacterium bovis; Mycobacterium smegmatis; Mycobacterium tuberculosis; Thermosulfidibacter takaii gltA (A0A0S3QTD0)
   citrate (Re)-synthase (EC 2.3.3.3): Clostridium kluyveri CKL_0973 (A5N6T4); Dehalococcoides mccartyi cbdbA1708 (P0DO96)
   activators (+): AMP; K+; KCl
   inhibitors (-): 2-Oxoglutarate; ADP; AMP; ATP; NADH; Propanoyl-CoA; Succinyl-CoA; p-Chloromercuribenzoate
   cofactors: Mn2+
50. Citrate <-> Isocitrate
   aconitate hydratase (EC 4.2.1.3): Rattus norvegicus; Sulfolobus acidocaldarius aceA (Q4J6V4), acnA (Q4J9H0); Teladorsagia circumcincta
51. Coenzyme A + 2-Isopropylmalate <-> H2O + Acetyl-CoA + alpha-Ketovaline
   2-isopropylmalate synthase (EC 2.3.3.13): Mycobacterium tuberculosis leuA (P9WQB3)
   activators (+): Ca2+; Co2+; K+; Li+; Mg2+; Mn2+; NH4+; Na+; Rb+
   inhibitors (-): (S)-2-Hydroxyisovalerate; Zn2+; dethio-CoA
52. H2O + N1-(5-Phospho-D-ribosyl)-AMP <-> 5-(5-Phospho-D-ribosylaminoformimino)-1-(5-phosphoribosyl)-imidazole-4-carboxamide
53. L-Phenylalanine + O2 + Tetrahydrobiopterin <-> H2O + L-Tyrosine + 6,7-Dihydrobiopterin
   phenylalanine 4-monooxygenase (EC 1.14.16.1): Homo sapiens PAH (P00439)
   tryptophan 5-monooxygenase (EC 1.14.16.4): Homo sapiens TPH1 (P17752), TPH2 (Q8IWU9); Oryctolagus cuniculus TPH1 (P17290)
   cofactors: Fe2+
54. 2,3-Dihydroxy-3-methylbutanoate <-> H2O + alpha-Ketovaline
   dihydroxy-acid dehydratase (EC 4.2.1.9): Spinacia oleracea
55. D-Glyceraldehyde 3-phosphate + H2O + 2 Oxidized ferredoxin <-> 2 H+ + 2 Reduced ferredoxin + 3-Phospho-D-glycerate
   glyceraldehyde-3-phosphate dehydrogenase (ferredoxin) (EC 1.2.7.6): Pyrococcus furiosus
56. Diphosphate + Phosphoribosyl-ATP <-> ATP + 5-Phospho-alpha-D-ribose 1-diphosphate
   ATP phosphoribosyltransferase (EC 2.4.2.17): Arabidopsis thaliana HISN1B (Q8GSJ1), HISN1A (Q9S762)
   inhibitors (-): L-Histidine; Triazolealanine
57. H2O + Phosphoribosyl-ATP <-> Diphosphate + Phosphoribosyl-AMP
58. H2O + Succinyl-CoA + 2,3,4,5-Tetrahydrodipicolinate <-> Coenzyme A + N-Succinyl-2-L-amino-6-oxoheptanedioate
   2,3,4,5-tetrahydropyridine-2,6-dicarboxylate N-succinyltransferase (EC 2.3.1.117): Escherichia coli dapD (P0A9D8)
59. O-Acetyl-L-serine + Sulfide <-> L-Cysteine + Acetate
   cystathionine beta-synthase (EC 4.2.1.22): Trypanosoma cruzi CBS5 (Q9BH24), CBS6 (Q9BKB2)
   cysteine synthase (EC 2.5.1.47): Aeropyrum pernix; Arabidopsis thaliana OASA1 (P47998), CYSD1 (Q9S6Z7), CYSC1 (Q9S757), CYSD2 (Q9SXS7); Escherichia coli cysM (P16703); Mimosa pudica; Solanum tuberosum PCAS-1 (Q76MX2), PCS-2-1 (Q9FS26), PCS-1 (Q9FS27), PCAS-2 (Q9FS29); Spinacia oleracea CYSK (P32260), Q00834, SAT1 (Q42588), CYSC (Q43153)
   cofactors: Pyridoxal phosphate
60. D-Glyceraldehyde 3-phosphate + D-Sedoheptulose 7-phosphate <-> D-Ribose 5-phosphate + D-Xylulose 5-phosphate
   transketolase (EC 2.2.1.1): Escherichia coli tktA (P27302); Homo sapiens TKT (P29401), TKTL1 (P51854); Mycobacterium tuberculosis tkt (P9WG25); Rattus norvegicus Tkt (P50137)
   inhibitors (-): D-Arabinose 5-phosphate
   cofactors: Mg2+; Thiamine diphosphate
61. D-Sedoheptulose 7-phosphate + Glyceraldehyde 3-phosphate <-> D-Ribose 5-phosphate + D-Xylulose 5-phosphate
   transketolase (EC 2.2.1.1): Escherichia coli tktA (P27302); Spinacia oleracea O20250
62. 2-Oxoglutarate + L-2-Aminoadipate <-> L-Glutamate + 2-Oxoadipate
   2-aminoadipate transaminase (EC 2.6.1.39): Homo sapiens; Rattus norvegicus Aadat (Q64602); Thermus thermophilus lysN (Q72LL6)
   cofactors: Pyridoxal phosphate
63. L-Histidinol phosphate + 2-Oxoglutarate <-> L-Glutamate + 3-(Imidazol-4-yl)-2-oxopropyl phosphate
   histidinol-phosphate transaminase (EC 2.6.1.9): Thermotoga maritima hisC (Q9X0D0); Zymomonas mobilis
64. H2O + L-Histidinol phosphate <-> Phosphate + L-Histidinol
   histidinol-phosphatase (EC 3.1.3.15): Escherichia coli hisB (Q9S5G5)
   cofactors: Co2+; Mg2+; Mn2+; Zn2+
65. 2-Phosphoglycerate <-> Glycerate 3-phosphate
   phosphoglycerate mutase (2,3-diphosphoglycerate-dependent) (EC 5.4.2.11): Amycolatopsis methanolica A0A076MNR5; Equus caballus; Gallus gallus PGAM1 (Q5ZLN1); Homo sapiens PGAM1 (P18669); Rattus norvegicus Pgam2 (P16290); Saccharomyces cerevisiae GPM1 (P00950); Sus scrofa
   phosphoglycerate mutase (2,3-diphosphoglycerate-independent) (EC 5.4.2.12): Entamoeba histolytica
   activators (+): 2,3-Bisphospho-D-glycerate; 2,3-Bisphosphoglycerate; ADP; Mg2+
   inhibitors (-): 2,3-Bisphosphoglycerate; 2-Phosphoglycolate; KCl; Phosphate
   cofactors: 2,3-Bisphosphoglycerate
66. H2O + Glycine + 5,10-Methylenetetrahydrofolate <-> L-Serine + 5,6,7,8-Tetrahydrofolate
   glycine hydroxymethyltransferase (EC 2.1.2.1): Arabidopsis thaliana SHM4 (O23254), SHM2 (Q94C74), SHM3 (Q94JQ3); Bombyx mori 692975 (Q2F5L3); Escherichia coli glyA (P0A825); Geobacillus stearothermophilus glyA (Q7SIB6); Glycine max; Homo sapiens SHMT1 (P34896), SHMT2 (P34897); Macaca radiata; Oryctolagus cuniculus SHMT1 (P07511); Ovis aries SHMT1 (P35623); Plasmodium falciparum SHMT (Q8I566); Plasmodium vivax A5K8L9; Rattus norvegicus Shmt2 (Q5U3Z7), Shmt1 (Q6TXG7); Trypanosoma cruzi V5BBD6; Vigna radiata
   activators (+): L-Lysine; L-Methionine; NADH; Thiamine monophosphate
   inhibitors (-): 5,10-Methenyltetrahydrofolate; 5-Methyltetrahydrofolate; AMP; ATP; Aminopterin; Cycloserine; Dichloromethotrexate; Folate; Glycine; Methotrexate
   cofactors: Pyridoxal phosphate
67. Coenzyme A + Homocitrate <-> H2O + Acetyl-CoA + 2-Oxoglutarate
   homocitrate synthase (EC 2.3.3.14): Azotobacter vinelandii nifV (P05342); Saccharomyces cerevisiae LYS20 (P48570), LYS21 (Q12122); Thermus thermophilus lys20 (O87198)
   inhibitors (-): Citrate; Lysine; desulfo-CoA
68. Homocitrate <-> H2O + But-1-ene-1,2,4-tricarboxylate
   homoaconitate hydratase (EC 4.2.1.36): Methanocaldococcus jannaschii hacA (Q58409), hacB (Q58667)
   inhibitors (-): trans-Aconitate
69. beta-D-Fructose 6-phosphate + D-Glyceraldehyde 3-phosphate <-> D-Xylulose 5-phosphate + D-Erythrose 4-phosphate
70. beta-D-Fructose 6-phosphate + ATP <-> beta-D-Fructose 1,6-bisphosphate + ADP
   6-phosphofructokinase (EC 2.7.1.11): Rattus norvegicus Pfkm (P47858); Saccharomyces cerevisiae; Trypanosoma cruzi pfk (Q4E657)
   activators (+): AMP; beta-D-Fructose 2,6-bisphosphate
   cofactors: Mg2+
71. L-Leucine + 2-Oxoglutarate <-> L-Glutamate + 4-Methyl-2-oxopentanoate
   branched-chain-amino-acid transaminase (EC 2.6.1.42): Arabidopsis thaliana BCAT4 (Q9LE06), BCAT3 (Q9M401), BCAT2 (Q9M439); Bacillus anthracis ilvE1 (Q81JD6); Bacillus brevis; Bacillus cereus ilvE (Q84CY6); Bacillus subtilis ilvE (O31461), ilvK (P39576); Homo sapiens BCAT2 (O15382), BCAT1 (P54687); Methanococcus aeolicus ilvE (A6UWA0); Rattus norvegicus Bcat1 (P54690)
   aromatic-amino-acid transaminase (EC 2.6.1.57): Bacillus brevis
   aspartate transaminase (EC 2.6.1.1): Bacillus brevis
   methionine transaminase (EC 2.6.1.88): Arabidopsis thaliana BCAT4 (Q9LE06)
   2-aminoadipate transaminase (EC 2.6.1.39): Thermus thermophilus lysN (Q72LL6)
   activators (+): 1,4-Dithiothreitol
   inhibitors (-): Gabapentin
   cofactors: Pyridoxal phosphate
72. Phosphate + Diphosphate + S-Adenosyl-L-methionine <-> ATP + H2O + L-Methionine
   methionine adenosyltransferase (EC 2.5.1.6): Bacillus subtilis metK (P54419); Escherichia coli metK (P0A817); Mammalia; Rattus norvegicus Mat2a (P18298)
   activators (+): Cs+; K+; Li+; Mg2+; NH4+; Na+; TI+
   inhibitors (-): Adenylyl imidodiphosphate; S-Carbamylcysteine; Triphosphate
   cofactors: Mg2+
73. NAD+ + 3-Isopropylmalate <-> NADH + H+ + CO2 + 4-Methyl-2-oxopentanoate
   3-isopropylmalate dehydrogenase (EC 1.1.1.85): Escherichia coli leuB (P30125); Methanocaldococcus jannaschii leuB (Q58130); Thermus thermophilus leuB (Q5SIY4)
   activators (+): K+
   cofactors: Mn2+
74. H2O + S-Adenosyl-L-homocysteine <-> Adenine + S-Ribosyl-L-homocysteine
   adenosylhomocysteine nucleosidase (EC 3.2.2.9): Escherichia coli mtnN (P0AF12)
75. D-Glyceraldehyde 3-phosphate + Sedoheptulose 7-phosphate <-> D-Ribose 5-phosphate + D-Xylulose 5-phosphate
   transketolase (EC 2.2.1.1): Homo sapiens TKT (P29401); Rhodobacter sphaeroides; Saccharomyces cerevisiae TKL1 (P23254), TKL2 (P33315)
   (EC -): Zea mays
   cofactors: Thiamine diphosphate
76. L-Homocysteine + 5-Methyltetrahydrofolate <-> L-Methionine + 5,6,7,8-Tetrahydrofolate
   methionine synthase (EC 2.1.1.13): Sus scrofa Q9MYZ4
77. Pyruvate + ATP + Hydrogencarbonate <-> ADP + Phosphate + Oxaloacetate
   pyruvate carboxylase (EC 6.4.1.1): Bacillus thermodenitrificans pycA (Q05FZ3); Homo sapiens PC (P11498); Mustela vison; Saccharomyces cerevisiae PYC1 (P11154)
   activators (+): Acetyl-CoA; K+
   cofactors: Mg2+
78. D-Fructose 1,6-bisphosphate <-> D-Glyceraldehyde 3-phosphate + Glycerone phosphate
   fructose-bisphosphate aldolase (EC 4.1.2.13): Anoxybacillus gonensis fba (A1YZ23); Arabidopsis thaliana FBA6 (Q9SJQ9); Bacillus methanolicus fbaP (I3DTM2), fbaC (I3EBM6); Bacillus subtilis fbaA (P13243); Bos taurus; Bubalus bubalis; Ceratitis capitata; Chara foetida; Cyanophora paradoxa; Cyprinus carpio; Drosophila melanogaster; Edwardsiella ictaluri fba (O52402); Entamoeba histolytica EHI_098570 (C4LXD7); Escherichia coli fbaA (P0AB71), kbaY (P0AB74); Euglena gracilis alp (Q42728), alc (Q42729); Galdieria sulphuraria; Giardia lamblia fba (O97447); Halothece sp. PCC 7418 K9YER0; Helix pomatia; Homo sapiens ALDOA (P04075), ALDOB (P05062), ALDOC (P09972); Lactococcus lactis subsp. cremoris fbaA (A2RN46); Lactococcus lactis subsp. lactis; Lampetra japonica P53445, P53446; Leishmania mexicana ald (Q9U5N6); Magnaporthe grisea 70-15 MGG_00223 (G4NDL4); Methanocaldococcus jannaschii aroA' (Q57843); Micrococcus aerogenes; Mus musculus Aldoc (P05063), Aldoa (P05064); Mycobacterium tuberculosis fba (P9WQA3); Oryctolagus cuniculus ALDOA (P00883), ALDOB (P79226); Pagrus major; Pisum sativum P46256, P46257, Q01516, Q01517; Plasmodium falciparum FBPA (P14223); Pyrococcus furiosus fba (P58314); Rattus norvegicus Aldoa (P05065), Aldoc (P09117); Ricinus communis; Saccharomyces cerevisiae FBA1 (P14540); Scomber japonicus; Spermophilus lateralis; Spinacia oleracea P16096, P29356; Staphylococcus aureus; Sulfolobus solfataricus fbp (Q980K6); Sus scrofa; Synechocystis sp.; Thermococcus kodakaraensis fba (Q8J308); Thermoproteus tenax fba (P58315); Thermus aquaticus fba (Q9RHA2); Triticum aestivum ald (Q8VWM9); Trypanosoma brucei ALD (P07752), Tb10.70.1370 (Q38B42); Ustilago maydis; Vigna radiata; Zea mays P08440
   tagatose-bisphosphate aldolase (EC 4.1.2.40): Escherichia coli Q1R438; Lactococcus lactis subsp. cremoris Q02VC1
   activators (+): Citrate; Co2+; Mg2+
   inhibitors (-): 1-Hydroxy-2-naphthaldehyde 6-phosphate; 2,5-Anhydro-D-glucitol 1,6-bisphosphate; ADP; AMP; ATP; Ca2+; D-Fructose 2,6-bisphosphate; D-Tagatose 1,6-bisphosphate; Diphosphate; Erythrose-4-phosphate; Ethylenediaminetetraacetic acid; Magnesium chloride; Naphthyl 2,6-bisphosphate; Oxidized glutathione; Phosphate; Phosphoglycoloamidoxime; Phosphoglycolohydrazide; Phosphoglycolohydroxamate; Phosphoglycolosulfamate
   cofactors: Co2+; Zn2+
79. L-Glutamate + L-Aspartate 4-semialdehyde <-> 2-Oxoglutarate + L-2,4-Diaminobutanoate
   diaminobutyrate---2-oxoglutarate transaminase (EC 2.6.1.76): Pseudomonas aeruginosa pvdH (Q9I168)
80. Phosphate + NADP+ + L-Aspartate 4-semialdehyde <-> H+ + NADPH + 4-Phospho-L-aspartate
   aspartate-semialdehyde dehydrogenase (EC 1.2.1.11): Arabidopsis thaliana; Bacillus subtilis; Escherichia coli asd (P0A9Q9); Haemophilus influenzae asd (P44801); Methanocaldococcus jannaschii; Mycobacterium tuberculosis asd (P9WNX5); Pseudomonas aeruginosa asd (Q51344); Vibrio cholerae asd2 (P23247), asd1 (Q9KQG2)
81. H2O + O-Phospho-L-homoserine <-> Phosphate + L-Threonine
   threonine synthase (EC 4.2.3.1): Arabidopsis thaliana TS1 (Q9S7B5); Beta vulgaris; Escherichia coli thrC (P00934)
   activators (+): 5'-Amino-5'-deoxyadenosine; 5'-Deoxy-5'-(methylthio)adenosine; S-Adenosyl-L-ethionine; S-Adenosyl-L-methionine; Sinefungin
   inhibitors (-): (E)-2-Amino-5-phosphono-3-pentenoic acid; (E)-2-Amino-5-phosphono-4-pentenoic acid; (Z)-2-Amino-5-phosphono-3-pentenoic acid; 2-Amino-3-[(phosphonomethyl)amino]propanoic acid; AMP; Cysteine; L-2,3-Methanohomoserine phosphate; L-2-Amino-3-[(phosphonomethyl)thio]propanoic acid; O-Phospho-4-hydroxy-L-threonine
   cofactors: Pyridoxal phosphate
82. L-Cysteine + O-Succinyl-L-homoserine <-> Succinate + L-Cystathionine
   cystathionine gamma-synthase (EC 2.5.1.48): Escherichia coli metB (P00935); Spinacia oleracea Q7M1J3
83. ATP + L-Glutamate <-> ADP + L-Glutamyl 5-phosphate
   glutamate 5-kinase (EC 2.7.2.11): Escherichia coli proB (P0A7B5); Leishmania donovani G5K (A0A0R6Y3I5); Vigna aconitifolia P32296
   inhibitors (-): 3,4-Dehydro-L-proline; 3,4-Dehydroproline; ADP; AMP; D-Fructose 6-phosphate; L-4-Thioproline; L-Azetidine 2-carboxylic acid; L-Proline; Proline
   cofactors: Mg2+
84. ATP + L-Glutamate + NH3 <-> ADP + Phosphate + L-Glutamine
   glutamate---ammonia ligase (EC 6.3.1.2): Anabaena azollae glnA (Q9RHZ1); Arabidopsis thaliana GLN1-1 (Q56WN1), GLN1-2 (Q8LCE1), GLN1-4 (Q9FMD9), GLN1-3 (Q9LVI8); Bacillus caldolyticus; Bacillus subtilis glnA (P12425), tnrA (Q45666); Canis familiaris; Escherichia coli glnA (P0A9C5); Homo sapiens GLUL (P15104); Hordeum vulgare P13564, Q06378; Medicago truncatula O04998; Oryza sativa GLN1-2 (P14654), GLN1-1 (P14656); Phaseolus vulgaris P04771; Pseudomonas taetrolens; Ruminococcus albus; Zea mays GLN6 (P38559), GLN5 (P38562)
   glutamate---methylamine ligase (EC 6.3.4.12): Methylovorus mays A9ZPH9
   activators (+): Magnesium chloride; Mg2+; Mn2+; MnCl2
   inhibitors (-): AMP; L-Methionine sulfoximine; Phosphinothricin
   cofactors: Mg2+; Mn2+
85. 2 L-Glutamate + NADP+ <-> H+ + L-Glutamine + NADPH + 2-Oxoglutarate
   glutamate synthase (NADPH) (EC 1.4.1.13): Bacillus subtilis gltB (O34399), gltA (P39812); Escherichia coli gltB (P09831), gltD (P09832)
   inhibitors (-): NAD+
86. H2O + L-Glutamate + 2,3,4,5-Tetrahydrodipicolinate <-> 2-Oxoglutarate + LL-2,6-Diaminoheptanedioate
   LL-diaminopimelate aminotransferase (EC 2.6.1.83): Arabidopsis thaliana DAP (Q93ZN9); Candidatus protochlamydia amoebophila dapL (Q6MDE0); Chlamydia trachomatis dapL (O84395); Desulfitobacterium hafniense dapL (Q18T09); Leptospira interrogans dapL (Q72NJ3); Methanothermobacter thermautotrophicus; Moorella thermoacetica
87. L-Glutamate + Acetyl-CoA <-> Coenzyme A + N-Acetyl-L-glutamate
   carbamoyl-phosphate synthase (ammonia) (EC 6.3.4.16): Mus musculus Cps1 (Q8C196)
   amino-acid N-acetyltransferase (EC 2.3.1.1): Escherichia coli argA (P0A6C5); Geobacillus stearothermophilus argJ (Q07908); Mycobacterium tuberculosis argA (O33289); Rattus norvegicus; Thermotoga neapolitana argJ (Q9Z4S1)
   phosphinothricin acetyltransferase (EC 2.3.1.183): Streptomyces hygroscopicus bar (P16426)
   activators (+): Arginine; L-Arginine
88. L-Ornithine <-> L-Proline + NH3
   ornithine cyclodeaminase (EC 4.3.1.12): Agrobacterium tumefaciens ocd (P09773)
   activators (+): L-Arginine
   cofactors: NAD+
89. L-Ornithine + Carbamoyl phosphate <-> Phosphate + L-Citrulline
   ornithine carbamoyltransferase (EC 2.1.3.3): Agrobacterium tumefaciens argF (Q8UI70); Bacillus subtilis argF (P18186); Bos taurus OTC (Q9N1U7); Caretta caretta; Enterococcus faecalis ptcA (Q837U7), arcB (Q839Q5); Escherichia coli argI (P04391), argF (P06960); Gallus gallus OTC (Q9YHY9); Homo sapiens OTC (P00480); Moritella abyssi argF (Q9K4Y9); Mycobacterium smegmatis; Mycoplasma arthritidis; Nocardia lactamdurans; Pseudomonas aeruginosa arcB (P08308), argF (P11724); Pseudomonas putida arcB (P11727); Pseudomonas syringae phaseolicola argF (Q02047); Rattus norvegicus Otc (P00481); Saccharomyces cerevisiae; Salmonella typhimurium argI (Q08016); Stenella sp.; Streptomyces clavuligerus; Sus scrofa OTC (O19072); Thermus thermophilus argF (P96134); Trichomonas vaginalis
   putrescine carbamoyltransferase (EC 2.1.3.6): Enterococcus faecalis ptcA (Q837U7)
   activators (+): 1,3-Diaminoguanidine; AMP; Aminoguanidine; Ethylguanidine; Guanidinoethanol; Guanidium chloride; Guanylurea; Nitroguanidine; Phosphate; Propylguanidine; Urea
   inhibitors (-): 2-Amino-5-hydroxyvaleric acid; Arginine; Arsenate; Asparagine; Canavanine; Diaminobutyric acid; Glycine; Isoleucine; L-2,4-Diaminobutanoate; L-Alanine; L-Allylglycine; L-Arginine; L-Glutamine; L-Histidine; L-Homoarginine; L-Isoleucine; L-Leucine; L-Methionine; L-Norvaline; L-Valine; L-alpha-Aminobutyrate; Leucine; Lysine; Methionine; N(delta)-(Phosphonoacetyl)-L-ornithine; N-Phosphonoacetyl-L-ornithine; Norvaline; Pyridoxal phosphate; Serine; Spermidine; Valine; alpha-Aminobutyrate
90. ATP + N-Acetyl-L-glutamate <-> ADP + N-Acetyl-L-glutamyl 5-phosphate
   acetylglutamate kinase (EC 2.7.2.8): Arabidopsis thaliana NAGK (Q9SCL7), GLB1 (Q9ZST4); Escherichia coli argB (P0A6C8); Pisum sativum
   activators (+): 2-Oxoglutarate
   inhibitors (-): Arginine
91. Phosphate + NADP+ + N-Acetyl-L-glutamate 5-semialdehyde <-> H+ + NADPH + N-Acetyl-L-glutamyl 5-phosphate
92. L-Phenylalanine + 2-Oxoglutarate <-> L-Glutamate + Phenylpyruvate
   histidinol-phosphate transaminase (EC 2.6.1.9): Thermotoga maritima hisC (Q9X0D0); Zymomonas mobilis
   tyrosine transaminase (EC 2.6.1.5): Escherichia coli; Rattus norvegicus Tat (P04694); Trypanosoma cruzi P33447
   branched-chain-amino-acid transaminase (EC 2.6.1.42): Bacillus brevis; Methanococcus aeolicus ilvE (A6UWA0)
   aromatic-amino-acid transaminase (EC 2.6.1.57): Bacillus brevis; Methanococcus aeolicus; Saccharomyces cerevisiae ARO8 (P53090); Thermococcus litoralis OCC_04737 (Q9UWK8), OCC_04335 (Q9UWK9)
   aspartate transaminase (EC 2.6.1.1): Bacillus brevis
   cofactors: Pyridoxal phosphate
93. L-Tyrosine + 2-Oxoglutarate <-> L-Glutamate + 3-(4-Hydroxyphenyl)pyruvate
   histidinol-phosphate transaminase (EC 2.6.1.9): Thermotoga maritima hisC (Q9X0D0); Zymomonas mobilis
   tyrosine transaminase (EC 2.6.1.5): Klebsiella pneumoniae tyrB (O85746); Rattus norvegicus Tat (P04694); Thermococcus litoralis OCC_04737 (Q9UWK8), OCC_04335 (Q9UWK9); Trypanosoma cruzi P33447
   branched-chain-amino-acid transaminase (EC 2.6.1.42): Bacillus brevis; Methanococcus aeolicus ilvE (A6UWA0)
   aromatic-amino-acid transaminase (EC 2.6.1.57): Bacillus brevis; Methanococcus aeolicus; Saccharomyces cerevisiae ARO8 (P53090)
   aspartate transaminase (EC 2.6.1.1): Bacillus brevis; Escherichia coli aspC (P00509)
   cofactors: Pyridoxal phosphate
94. L-Alanine + 2-Oxoglutarate <-> Pyruvate + L-Glutamate
   tyrosine transaminase (EC 2.6.1.5): Trypanosoma cruzi P33447
   alanine transaminase (EC 2.6.1.2): Arabidopsis thaliana DAP (Q93ZN9), GGAT1 (Q9LR30), GGAT2 (Q9S7E9), ALD1 (Q9ZQI7); Escherichia coli alaA (P0A959), alaC (P77434); Hordeum vulgare P52894; Mustela vison; Panicum miliaceum P34106; Pyrococcus furiosus aat (Q9P9M8); Rattus norvegicus Gpt (P25409); Solanum lycopersicum; Sus scrofa GPT (P13191); Trypanosoma cruzi P33447
   aspartate transaminase (EC 2.6.1.1): Methanococcus aeolicus
   activators (+): Pyridoxal phosphate
   inhibitors (-): Aminooxyacetate
   cofactors: Pyridoxal phosphate

Pathway: Biosynthesis of amino acids (SABIO-RK).